Organism: Homo sapiens
Source: DisGeNet, disease

Members (7):
1. CCN2, HLA-C, HLA-DPA1, HLA-DPB1, HP, IFNA2, UBE2L3

Category: Hepatitis B, Chronic